BAALC: innate immunity interactions
Curated in InnateDB. Organism: Homo sapiens.

BAALC interacts with EGR1 (physical association; BAALC dna). chromatin immunoprecipitation array, monocyte, peripheral blood, PMID 19374776